tegaserod
Type: synthetic organic, approved drug

Targets:
1. 5-HT2B receptor [HTR2B] (antagonist; pKi 8.4; human; PMID 15466450)
2. 5-HT4 receptor [HTR4] (agonist, partial agonist; pKi 7.6-8.4; human; PMID 15466450, 10646498)